Candidate Homo sapiens genes, from OCR of the figure and alias matching: TUB, RET, AGT

Caption: Adrenergic signaling pathway showing the pathway terms that are enriched in ammonia treatment. The color shades refer to the extent of up-regulation.
Paper: Whole Transcriptome Analysis of Differentially Expressed Genes in Cultured Nile Tilapia (O. niloticus) Subjected to Chronic Stress Reveals Signaling Pathways Associated with Depressed Growth. John Gitau Mwaura, et al. Genes (Basel). 2023 Apr;14(4):795. PMC10137778, F9
Pathway figure: Whole Transcriptome Analysis of Differentially Expressed Genes in Cultured Nile Tilapia (O. niloticus) Subjected to Chronic Stress Reveals Signaling Pathways Associated with Depressed Growth
